BCOR (Homo sapiens): relations recorded in Comparative Toxicogenomics Database
Pathway Commons computed the links between genes from records about chemicals. Many just mean that two genes share a chemical or a treatment in the cited papers.

BCOR has its expression controlled by NOG [PMID 27188386].
BCOR has its state changed by AQP7 [PMID 11972053, 32406909]; AQP9 [PMID 11972053, 19341753, 32406909]; AS3MT [PMID 28537708, 32406909]; CTSL [PMID 23968587, 32406909]; GSTO1 [PMID 16930657, 32406909]; PNP [PMID 12928150, 19248796, 32406909]; SLCO1B1 [PMID 16479312, 32406909].
BCOR is affected by 2,2',4,4'-Tetrabromodiphenyl ether [PMID 31675489]; 2,4,6-tribromophenol [PMID 31675489]; 2,4-dibromophenyl 2,4,6-tribromophenyl ether [PMID 31675489]; 3,3',5,5'-tetrabromobisphenol A [PMID 31675489]; 4,4'-sulfonyldiphenol [PMID 31601247]; Aflatoxin B2 alpha [PMID 30157460]; FR900359 [PMID 37730182]; Mercury [PMID 16823088]; N(alpha)-methyl-L-tryptophan [PMID 31054353]; N-methyl-4-phenylpyridinium [PMID 24810058]; S-(1,2-dichlorovinyl)-L-cysteine [PMID 33725128]; Vincristine [PMID 23649840]; acrolein [PMID 32699268]; aflatoxin B1 [PMID 27153756, 30157460]; all-trans-retinoic acid [PMID 23724009]; alpha-pinene [PMID 32699268]; aristolochic acid A [PMID 33212167]; arsenite(3-) [PMID 32406909]; benzo[a]pyrene [PMID 27901495, 30157460]; benzo[a]pyrene diol epoxide I [PMID 19150397]; bisphenol A [PMID 31601247, 31675489]; butanal [PMID 26079696]; cadmium atom [PMID 35301059]; caffeine [PMID 35688186]; cisplatin [PMID 27392435].
BCOR is affected by coumarin [PMID 35688186]; curcumin [PMID 17198877]; cyclosporin A [PMID 25562108]; decabromodiphenyl ether [PMID 31675489]; dicrotophos [PMID 28302478]; dorsomorphin [PMID 27188386]; doxorubicin [PMID 29803840]; entinostat [PMID 27188386]; formaldehyde [PMID 20655997]; fulvestrant [PMID 31601247]; geldanamycin [PMID 26705709]; leflunomide [PMID 28988120]; methylmercury chloride [PMID 28001369]; ozone [PMID 32699268]; p-chloromercuribenzoic acid [PMID 26272509, 27188386]; phenylmercury acetate [PMID 26272509, 27188386]; potassium chromate [PMID 22714537]; quercetin [PMID 21632981]; sodium arsenite [PMID 34032870]; thimerosal [PMID 27188386]; titanium dioxide [PMID 34973136]; trichostatin A [PMID 26272509, 27188386]; valproic acid [PMID 21427059, 24383497, 24935251, 26272509, 27188386, 28001369 and 1 more]; vanadyl sulfate [PMID 16330358]; volatile organic compound [PMID 32699268].
BCOR is affected by vorinostat [PMID 27188386].
BCOR is in a complex with G3BP1.